# GNA11 (G protein subunit alpha 11)

Organism: Homo sapiens
Source: PhosphoSitePlus regulatory sites

Modified sites with a known effect (1):
- S154 phosphorylation: RRREYQLsDSAKYYL | domain G-alpha | function: molecular association, regulation; receptor desensitization, altered | protein binding: 5-HT(2A) (disrupted) | PMID 17056873; 17646429

Protein type: G protein; G protein, heterotrimeric; G protein, heterotrimeric alpha G(q)
UniProt: P29992
